Caption: Schematic overview of the major findings on AmB mechanism of action in this study. Within 15 min, AmB caused cell cycle arrest in the G2/M phase and induced a yet to be elucidated event X, the latter leading to loss of proliferative capacity in yeast. These effects were independent of nitric oxide radicals, superoxide anion radicals, and membrane permeabilization. After 30 min, AmB induced the accumulation of superoxide radicals, which was associated with membrane permeabilization and loss of proliferative capacity in yeast, and was partially blocked by beneficial action of nitric oxide radicals. Interestingly, the combinatorial action of AmB and L-NAME induced a yet to be identified event Y within 15 min, which was independent of nitric oxide radicals, and enhanced the effect of event X, leading to enhanced loss of proliferative capacity in yeast.
Paper: Increasing the Fungicidal Action of Amphotericin B by Inhibiting the Nitric Oxide-Dependent Tolerance Pathway. Kim Vriens, et al. Oxid Med Cell Longev. 2017;2017:4064628. PMC5654257, F9
Pathway figure: Schematic overview of the major findings on AmB mechanism of action in this study
